KCNA10 (Homo sapiens): relations recorded in HumanCyc
Pathway Commons derived these pairs by rule from the database's reactions. Any PMIDs belong to those reactions, and may not test the pair.

KCNA10 catalyses a step that follows the step catalysed by SLC24A1.
KCNA10 catalyses a step that precedes the step catalysed by SLC24A1.
KCNA10 controls transport of the chemical potassium(1+) [PMID 9023774, 9230439, 9452476, 9831708, 10025409, 10219239 and 51 more].